ECA4246 regulon
Erwinia carotovora subsp. atroseptica SCRI1043, RegPrecise 3

Biological process: Sugar utilization
Regulator family: LacI
Regulator locus tag: ECA4246
Regulog: ECA4246 - Enterobacteriales
Regulator type: Transcription factor
Regulation mode: repressor
Size: 5 genes in 1 operons
Method: comparative genomics reconstruction; positions are relative to the first gene's start codon

Regulated operons:
Operon ECA4250-ECA4249-ECA4248-ECA4247-ECA4246
  Site: GAATGCACAGCTGTGCAAAA at -12 (score 6.8)
  ECA4250: Predicted sugar ABC transporter, ATP-binding protein
  ECA4249: Predicted sugar ABC transporter, substrate-binding protein
  ECA4248: Predicted sugar ABC transporter, permease protein 1
  ECA4247: Predicted sugar ABC transporter, permease protein 2
  ECA4246: Predicted transcriptional regulator, LacI family
